Curated chemical-gene interactions, Comparative Toxicogenomics Database
Organism: Homo sapiens

The compound binds to protein:
- FCGR3 (PMID 10666595)

Compound: platinum chloride (MeSH C030173)
